Protein: ECT2 (epithelial cell transforming 2)
Species: Homo sapiens
Database: PhosphoSitePlus regulatory sites
Protein type: GEF; GEF, Rac/Rho; Motility/polarity/chemotaxis
UniProt: Q9H8V3-2

Modified sites with a known effect (6):
- T327 phosphorylation: YLYEKANtPELKKSV | function: molecular association, regulation | process: cytoskeletal reorganization | protein binding: PLK1 (induced); RHOA (induced) | note: cytoskeletal rearrangements  during interphase | PMID 28692064
- T359 phosphorylation: YLYEKANtPELKKSV | function: molecular association, regulation; intracellular localization | process: carcinogenesis, altered; cell growth, altered | note: regulates association with PKCI-Par6 complex; activates Rac1 | PMID 21189248
- T373 phosphorylation: VSMLSLNtPNSNRKR | function: activity, induced; protein conformation | PMID 16170345
- T444 phosphorylation: TKSSKSStPVPSKQS | function: activity, induced; molecular association, regulation | process: transcription, altered | protein binding: PLK1 (induced) | note: phosphorylation important for RhoA activation | PMID 16247472
- T790 phosphorylation: NTKDMDStLSRASRA | function: intracellular localization | note: correlates with cytoplasmic localization | PMID 30542068
- T846 phosphorylation: RAFSFSKtPKRALRR | function: intracellular localization | process: cell cycle regulation | PMID 22172673
